Caption: (i) The carbamylation of nitride complex 1 with phenyl chloroformate affords carbamate complex 2. (ii) Reductive carbon−oxygen bond cleavage in the carbamate ligand of 2 produces isocyanate complex 4a. (iii) After one-electron reduction, the dissociation of the chloride ligand of 4a affords a five-coordinate isocyanate complex. A pair of the isocyanate complex sandwiches a dinitrogen molecule to form a dinitrogen-bridged dimolybdenum complex with a Mo–N≡N–Mo core, which is a precursor of [{MoI(PNP)}2(μ-N2)] A. (iv) The bridging N2 ligand of A undergoes a direct N≡N bond cleavage to regenerate 1.
Paper: Direct synthesis of cyanate anion from dinitrogen catalysed by molybdenum complexes bearing pincer-type ligand. Takayuki Itabashi, et al. Nat Commun. 2022;13:6161. PMC9592615, F4
Pathway figure: Proposed reaction pathway for producing isocyanate derivatives from dinitrogen
